Membrane Lipid Metabolism (fatty acid biosynthesis) in an organism that the file does not name
Subsystem of OptFlux repository model iAK692, a genome-scale metabolic model of an organism that the file does not name. It holds 44 reactions and 13 genes.

- malonyl-CoA + acyl-carrier-protein ⇌ CoA + malonyl-ACP in the cytosol. SP0430 (EC 2.3.1.39), encoded by SPLC1_S543120.
- malonyl-ACP + H+ + acetyl-ACP → acetoacetyl-ACP + CO2 + acyl-carrier-protein in the cytosol. SP0431 (EC 2.3.1.41), encoded by SPLC1_S543110 or SPLC1_S010960 or SPLC1_S082700 or SPLC1_S082720 or SPLC1_S102760.
- acetoacetyl-ACP + H+ + NADPH ⇌ (3R)-3-Hydroxyacyl-[acyl-carrier protein] + NADP+ in the cytosol. SP0439 (EC 1.1.1.100), encoded by SPLC1_S410570 or SPLC1_S542170.
- (3R)-3-Hydroxyacyl-[acyl-carrier protein] → But-2-enoyl-[acyl-carrier protein] + H2O in the cytosol. SP0447 (EC 4.2.1.58), encoded by SPLC1_S310290.
- But-2-enoyl-[acyl-carrier protein] + H+ + NADH → Butyryl-ACP (n-C4:0ACP) + NAD+ in the cytosol. SP0455 (EC 1.3.1.9), encoded by SPLC1_S520970.
- malonyl-ACP + H+ + Butyryl-ACP (n-C4:0ACP) → 3-Oxohexanoyl-[acyl-carrier protein] + CO2 + acyl-carrier-protein in the cytosol. SP0432 (EC 2.3.1.41), encoded by SPLC1_S010960 or SPLC1_S102760 or SPLC1_S082700 or SPLC1_S082720.
- 3-Oxohexanoyl-[acyl-carrier protein] + H+ + NADPH ⇌ (R)-3-Hydroxyhexanoyl-[acyl-carrier protein] + NADP+ in the cytosol. SP0440 (EC 1.1.1.100), encoded by SPLC1_S410570 or SPLC1_S542170.
- (R)-3-Hydroxyhexanoyl-[acyl-carrier protein] → H2O + trans-Hex-2-enoyl-[acyl-carrier protein] in the cytosol. SP0448 (EC 4.2.1.58), encoded by SPLC1_S310290.
- H+ + NADH + trans-Hex-2-enoyl-[acyl-carrier protein] → Hexanoyl-ACP (n-C6:0ACP) + NAD+ in the cytosol. SP0457 (EC 1.3.1.9), encoded by SPLC1_S520970.
- malonyl-ACP + H+ + Hexanoyl-ACP (n-C6:0ACP) → 3-Oxooctanoyl-[acyl-carrier protein] + CO2 + acyl-carrier-protein in the cytosol. SP0433 (EC 2.3.1.41), encoded by SPLC1_S010960 or SPLC1_S102760 or SPLC1_S082700 or SPLC1_S082720.
- 3-Oxooctanoyl-[acyl-carrier protein] + H+ + NADPH ⇌ (R)-3-Hydroxyoctanoyl-[acyl-carrier protein] + NADP+ in the cytosol. SP0441 (EC 1.1.1.100), encoded by SPLC1_S410570 or SPLC1_S542170.
- (R)-3-Hydroxyoctanoyl-[acyl-carrier protein] → H2O + trans-Oct-2-enoyl-[acyl-carrier protein] in the cytosol. SP0449 (EC 4.2.1.58), encoded by SPLC1_S310290.
- H+ + NADH + trans-Oct-2-enoyl-[acyl-carrier protein] → NAD+ + Octanoyl-ACP (n-C8:0ACP) in the cytosol. SP0459 (EC 1.3.1.9), encoded by SPLC1_S520970.
- malonyl-ACP + H+ + Octanoyl-ACP (n-C8:0ACP) → 3-Oxodecanoyl-[acyl-carrier protein] + CO2 + acyl-carrier-protein in the cytosol. SP0434 (EC 2.3.1.41), encoded by SPLC1_S010960 or SPLC1_S102760 or SPLC1_S082700 or SPLC1_S082720.
- 3-Oxodecanoyl-[acyl-carrier protein] + H+ + NADPH ⇌ (R)-3-Hydroxydecanoyl-[acyl-carrier protein] + NADP+ in the cytosol. SP0442 (EC 1.1.1.100), encoded by SPLC1_S410570 or SPLC1_S542170.
- (R)-3-Hydroxydecanoyl-[acyl-carrier protein] → H2O + trans-Dec-2-enoyl-[acyl-carrier protein] in the cytosol. SP0450 (EC 4.2.1.60), encoded by SPLC1_S310290.
- H+ + NADH + trans-Dec-2-enoyl-[acyl-carrier protein] → Decanoyl-ACP (n-C10:0ACP) + NAD+ in the cytosol. SP0461 (EC 1.3.1.9), encoded by SPLC1_S520970.
- malonyl-ACP + H+ + Decanoyl-ACP (n-C10:0ACP) → 3-Oxododecanoyl-[acyl-carrier protein] + CO2 + acyl-carrier-protein in the cytosol. SP0435 (EC 2.3.1.41), encoded by SPLC1_S010960 or SPLC1_S102760 or SPLC1_S082700 or SPLC1_S082720.
- 3-Oxododecanoyl-[acyl-carrier protein] + H+ + NADPH ⇌ (R)-3-Hydroxydodecanoyl-[acyl-carrier protein] + NADP+ in the cytosol. SP0443 (EC 1.1.1.100), encoded by SPLC1_S410570 or SPLC1_S542170.
- (R)-3-Hydroxydodecanoyl-[acyl-carrier protein] → H2O + trans-Dodec-2-enoyl-[acyl-carrier protein] in the cytosol. SP0451 (EC 4.2.1.61), encoded by SPLC1_S310290.
- H+ + NADH + trans-Dodec-2-enoyl-[acyl-carrier protein] → Dodecanoyl-ACP (n-C12:0ACP) + NAD+ in the cytosol. SP0463 (EC 1.3.1.9), encoded by SPLC1_S520970.
- malonyl-ACP + H+ + Dodecanoyl-ACP (n-C12:0ACP) → 3-Oxotetradecanoyl-[acyl-carrier protein] + CO2 + acyl-carrier-protein in the cytosol. SP0436 (EC 2.3.1.41), encoded by SPLC1_S010960 or SPLC1_S102760 or SPLC1_S082700 or SPLC1_S082720.
- 3-Oxotetradecanoyl-[acyl-carrier protein] + H+ + NADPH ⇌ (R)-3-hydroxymyristoyl-ACP + NADP+ in the cytosol. SP0444 (EC 1.1.1.100), encoded by SPLC1_S410570 or SPLC1_S542170.
- (R)-3-hydroxymyristoyl-ACP → H2O + trans-Tetradec-2-enoyl-[acyl-carrier protein] in the cytosol. SP0452 (EC 4.2.1.61), encoded by SPLC1_S310290.
- H+ + NADH + trans-Tetradec-2-enoyl-[acyl-carrier protein] → Myristoyl-ACP (n-C14:0ACP) + NAD+ in the cytosol. SP0465 (EC 1.3.1.9), encoded by SPLC1_S520970.
- malonyl-ACP + H+ + Myristoyl-ACP (n-C14:0ACP) → 3-Oxohexadecanoyl-[acyl-carrier protein] + CO2 + acyl-carrier-protein in the cytosol. SP0437 (EC 2.3.1.41), encoded by SPLC1_S010960 or SPLC1_S102760 or SPLC1_S082700 or SPLC1_S082720.
- 3-Oxohexadecanoyl-[acyl-carrier protein] + H+ + NADPH ⇌ R-3-hydroxypalmitoyl-[acyl-carrier protein] + NADP+ in the cytosol. SP0445 (EC 1.1.1.100), encoded by SPLC1_S410570 or SPLC1_S542170.
- R-3-hydroxypalmitoyl-[acyl-carrier protein] → H2O + trans-Hexadec-2-enoyl-[acyl-carrier protein] in the cytosol. SP0453 (EC 4.2.1.61), encoded by SPLC1_S310290.
- H+ + NADH + trans-Hexadec-2-enoyl-[acyl-carrier protein] → NAD+ + Palmitoyl-ACP (n-C16:0ACP) in the cytosol. SP0467 (EC 1.3.1.9), encoded by SPLC1_S520970.
- malonyl-ACP + H+ + Palmitoyl-ACP (n-C16:0ACP) → 3-Oxooctadecanoyl-[acyl-carrier protein] + CO2 + acyl-carrier-protein in the cytosol. SP0438 (EC 2.3.1.41), encoded by SPLC1_S010960 or SPLC1_S102760 or SPLC1_S082700 or SPLC1_S082720.
- 3-Oxooctadecanoyl-[acyl-carrier protein] + H+ + NADPH ⇌ (R)-3-Hydroxyoctadecanoyl-[acyl-carrier protein] + NADP+ in the cytosol. SP0446 (EC 1.1.1.100), encoded by SPLC1_S410570 or SPLC1_S542170.
- (R)-3-Hydroxyoctadecanoyl-[acyl-carrier protein] → H2O + trans-octadec-2-enoyl-[acyl-carrier protein] in the cytosol. SP0454 (EC 4.2.1.61), encoded by SPLC1_S310290.
- H+ + NADH + trans-octadec-2-enoyl-[acyl-carrier protein] → NAD+ + Octadecanoyl-ACP (n-C18:0ACP) in the cytosol. SP0469 (EC 1.3.1.9), encoded by SPLC1_S520970.
- H+ + NADPH + Octadecanoyl-ACP (n-C18:0ACP) → NADP+ + cis-octadec-11-enoyl-[acyl-carrier protein] (n-C18:1(9)) in the cytosol. SP0667 (EC 1.14.19.1), encoded by SPLC1_S410050.
- H+ + NADPH + cis-octadec-11-enoyl-[acyl-carrier protein] (n-C18:1(9)) → NADP+ + linoleic-ACP in the cytosol. SP0668 (EC 1.14.99.-), encoded by SPLC1_S203780.
- H+ + NADPH + linoleic-ACP → NADP+ + g-linolenic-ACP in the cytosol. SP0669 (EC 1.14.19.3), encoded by SPLC1_S411740.
- H+ + NADPH + trans-octadec-2-enoyl-[acyl-carrier protein] → NADP+ + Octadecanoyl-ACP (n-C18:0ACP) in the cytosol. SP0470 (EC 1.3.1.10), encoded by SPLC1_S520970.
- H+ + NADPH + trans-Hexadec-2-enoyl-[acyl-carrier protein] → NADP+ + Palmitoyl-ACP (n-C16:0ACP) in the cytosol. SP0468 (EC 1.3.1.10), encoded by SPLC1_S520970.
- H+ + NADPH + trans-Tetradec-2-enoyl-[acyl-carrier protein] → Myristoyl-ACP (n-C14:0ACP) + NADP+ in the cytosol. SP0466 (EC 1.3.1.10), encoded by SPLC1_S520970.
- H+ + NADPH + trans-Dodec-2-enoyl-[acyl-carrier protein] → Dodecanoyl-ACP (n-C12:0ACP) + NADP+ in the cytosol. SP0464 (EC 1.3.1.10), encoded by SPLC1_S520970.
- H+ + NADPH + trans-Dec-2-enoyl-[acyl-carrier protein] → Decanoyl-ACP (n-C10:0ACP) + NADP+ in the cytosol. SP0462 (EC 1.3.1.10), encoded by SPLC1_S520970.
- H+ + NADPH + trans-Oct-2-enoyl-[acyl-carrier protein] → NADP+ + Octanoyl-ACP (n-C8:0ACP) in the cytosol. SP0460 (EC 1.3.1.10), encoded by SPLC1_S520970.
- H+ + NADPH + trans-Hex-2-enoyl-[acyl-carrier protein] → Hexanoyl-ACP (n-C6:0ACP) + NADP+ in the cytosol. SP0458 (EC 1.3.1.10), encoded by SPLC1_S520970.
- But-2-enoyl-[acyl-carrier protein] + H+ + NADPH → Butyryl-ACP (n-C4:0ACP) + NADP+ in the cytosol. SP0456 (EC 1.3.1.10), encoded by SPLC1_S520970.

Genes: SPLC1_S543120, SPLC1_S543110, SPLC1_S010960, SPLC1_S082700, SPLC1_S082720, SPLC1_S102760, SPLC1_S410570, SPLC1_S542170, SPLC1_S310290, SPLC1_S520970, SPLC1_S410050, SPLC1_S203780, SPLC1_S411740